# 16-Hydroxypalmitate
KEGG compound C18218
Also called: 16-Hydroxypalmitic acid; 16-Hydroxyhexadecanoic acid; Juniperic acid

Properties:
* Formula: C16H32O3
* Exact mass: 272.2351
* Mol weight: 272.42

Reactions:
* Feruloyl-CoA + 16-Hydroxypalmitate <=> CoA + 16-Feruloyloxypalmitate (R09106, EC 2.3.1.188)
* 16-Hydroxypalmitate <=> 16-Oxopalmitate (R09448, EC 1.1.-.-)
* Hexadecanoic acid + [Reduced NADPH---hemoprotein reductase] + Oxygen <=> 16-Hydroxypalmitate + [Oxidized NADPH---hemoprotein reductase] + H2O (R09451, EC 1.14.14.80, 1.14.-.-)
* 16-Hydroxypalmitate + NADPH + Oxygen + H+ <=> 10,16-Dihydroxyhexadecanoic acid + NADP+ + H2O (R09460, EC 1.14.-.-)

Pathways:
* Cutin, suberine and wax biosynthesis (map00073)
* Metabolic pathways (map01100)

Classification:
* Lipids > FA  Fatty acyls > FA01 Fatty Acids and Conjugates > FA0105 Hydroxy fatty acids

Cross-references:
* CAS: 506-13-8
* PubChem: 103061400
* ChEBI: 55328
* LIPIDMAPS: LMFA01050051
* KNApSAcK: C00007430 C00034997
* PDB-CCD: 16Y[PDBj]
* J-GLOBAL: J11.795A
